VTRNA2-1 (Homo sapiens): relations recorded in Comparative Toxicogenomics Database

VTRNA2-1 is affected by Lactic Acid [PMID 30851411]; arecoline [PMID 21750350]; benzo[a]pyrene [PMID 27901495]; folic acid [PMID 29546377]; methylisothiazolinone [PMID 31629900]; oxybenzone [PMID 34523531]; ozone [PMID 35835166]; pesticide [PMID 29459480].